Compound: Quinate
KEGG compound C00296
Also called: Quinic acid; Kinic acid; Chinic acid; L-Quinic acid; L-Quinate; (-)-Quinic acid

Properties:
- Formula: C7H12O6
- Exact mass: 192.0634
- Mol weight: 192.17

Reactions:
- Quinate + NAD+ <=> 3-Dehydroquinate + NADH + H+ (R01872, EC 1.1.1.24, 1.1.1.282)
- Quinate + PQQ <=> PQQH2 + 3-Dehydroquinate (R01873, EC 1.1.5.8)
- Caffeoyl-CoA + Quinate <=> CoA + Chlorogenate (R01945, EC 2.3.1.133, 2.3.1.99)
- Feruloyl-CoA + Quinate <=> CoA + 5-O-Feruloylquinic acid (R02195, EC 2.3.1.99)
- Chlorogenate + H2O <=> Caffeate + Quinate (R02997, EC 3.1.1.42)
- Chlorogenate + D-Glucarate <=> Quinate + 2-O-Caffeoylglucarate (R02998, EC 2.3.1.98)
- Quinate + NADP+ <=> 3-Dehydroquinate + NADPH + H+ (R06846, EC 1.1.1.282)
- p-Coumaroyl-CoA + Quinate <=> CoA + p-Coumaroyl quinic acid (R07432, EC 2.3.1.133)
- Quinate + Quinone <=> 3-Dehydroquinate + Hydroquinone (R09322, EC 1.1.5.8)
- 2 Chlorogenate <=> 3,5-Dicaffeoylquinate + Quinate (R13431, EC 2.3.1.324)

Pathways:
- Phenylalanine, tyrosine and tryptophan biosynthesis (map00400)
- Metabolic pathways (map01100)

Cross-references:
- CAS: 77-95-2
- PubChem: 3590
- KNApSAcK: C00001201
- PDB-CCD: QIC[PDBj]
- NIKKAJI: J9.262B
